Organism: Homo sapiens
EC: 2.7.11.25
General function: Involved in protein kinase activity
Specific function: Component of a protein kinase signal transduction cascade
Domains: Pkinase (PF00069)

Associated metabolites
Magnesium

Gene Ontology
Function: protein serine/threonine kinase activity; protein kinase activity; transferase activity; transferase activity, transferring phosphorus-containing groups; kinase activity; nucleoside binding; purine nucleoside binding; adenyl nucleotide binding; adenyl ribonucleotide binding; atp binding; catalytic activity; binding
Process: protein amino acid phosphorylation; metabolic process; phosphorus metabolic process; cellular metabolic process; phosphorylation; phosphate metabolic process

References
PMID 14702039, PMID 19369195, PMID 15772651, PMID 17344846

Protein: Mitogen-activated protein kinase kinase kinase 15 (gene MAP3K15, UniProt Q6ZN16, HMDBP08749); also called MAPK/ERK kinase kinase 15, MEK kinase 15, MEKK 15